NECTIN4: pathway-derived functional interactions
Reactome functional interaction network. Organism: Homo sapiens.

NECTIN4 is acted on by [expression control] NFKB1.
NECTIN4 is functionally linked, without direction, to [same complex, shared input] AFDN, NECTIN1.